hsa-miR-6775-5p
Homo sapiens, miRTarBase

Content: experimentally tested microRNA to target interactions; genes are those of the organism named

Weak evidence from HITS-CLIP, PMID 19536157 (8):
NEUROD2, UNC13A, PIAS4, NOB1, SACK1A, CYTH2, HRNR, LINC02897

Weak evidence from HITS-CLIP, PMID 23313552 (2):
IGF1R, PTGIS

Weak evidence from HITS-CLIP, PMID 23824327 (3):
- LEPROTL1 (leptin receptor overlapping transcript like 1)
- NKX2-3 (NK2 homeobox 3)
- PRX (periaxin)

Weak evidence from PAR-CLIP, PMID 20371350 (2):
CC2D1B OPRD1

Weak evidence from PAR-CLIP, PMID 22012620 (1):
UNC119B

Weak evidence from PAR-CLIP, PMID 22100165 (1):
- RGS6 (regulator of G protein signaling 6)

Weak evidence from PAR-CLIP, PMID 23592263 (12):
- BRSK2 (BR serine/threonine kinase 2)
- MGAT5B (alpha-1,6-mannosylglycoprotein 6-beta-N-acetylglucosaminyltransferase B)
- PIN1 (peptidylprolyl cis/trans isomerase, NIMA-interacting 1)
- POTEG (POTE ankyrin domain family member G)
- SRCIN1 (SRC kinase signaling inhibitor 1)
- PAX2 (paired box 2)
- HNRNPC (heterogeneous nuclear ribonucleoprotein C)
- TOR4A (torsin family 4 member A)
- VGLL4 (vestigial like family member 4)
- POTEM (POTE ankyrin domain family member M)
- POFUT2 (protein O-fucosyltransferase 2)
- CASZ1 (castor zinc finger 1)

Weak evidence from PAR-CLIP, PMID 26701625 (4):
- AMH (anti-Mullerian hormone)
- CAPNS1 (calpain small subunit 1)
- LMNB2 (lamin B2)
- UBL5 (ubiquitin like 5)

Weak evidence from PAR-CLIP, PMID 27292025 (3):
- MICAL2 (microtubule associated monooxygenase, calponin and LIM domain containing 2)
- MNT (MAX network transcriptional repressor)
- ZRANB2 (zinc finger RANBP2-type containing 2)
